# References for The Brain Acid-soluble Protein Channel (BASP1 Channel) Family (TC 1.A.71)

Holahan, M.R. (2017). A Shift from a Pivotal to Supporting Role for the Growth-Associated Protein (GAP-43) in the Coordination of Axonal Structural and Functional Plasticity. Front Cell Neurosci 11: 266.
Ostroumova, O.S., L.V. Schagina, M.I. Mosevitsky, and V.V. Zakharov. (2011). Ion channel activity of brain abundant protein BASP1 in planar lipid bilayers. FEBS J. 278: 461-469.